Pathway: 1-deoxy-D-xylulose 5-phosphate biosynthesis
Organism: Thermosynechococcus vestitus (strain NIES-2133 / IAM M-273 / BP-1)

Class: Metabolic intermediate biosynthesis

Sub-pathway: 1-deoxy-D-xylulose 5-phosphate from D-glyceraldehyde 3-phosphate and pyruvate
Step 1 of 1: 1-deoxy-D-xylulose-5-phosphate synthase, gene dxs (tll0623), UniProt Q8DL74, EC 2.2.1.7
  D-glyceraldehyde 3-phosphate + pyruvate + H(+) = 1-deoxy-D-xylulose 5-phosphate + CO2 [RHEA:12605]
  Cofactors: Mg(2+), thiamine diphosphate
  Function: Catalyzes the acyloin condensation reaction between C atoms 2 and 3 of pyruvate and glyceraldehyde 3-phosphate to yield 1-deoxy-D-xylulose-5-phosphate (DXP).
  Evidence for the pathway: by sequence model
